crepenynate biosynthesis

Source: MetaCyc pathway diagram

Processes:
1. a [glycerolipid]-linoleate + 2 a ferrocytochrome b5 + O2 + 2 H+ => a [glycerolipid]-crepenynate + 2 H2O + 2 a ferricytochrome b5
   catalysed by: linoleate 12-acetylenase

Identifier: PWY-6013
